Complex: DPP4-IGF2R complex
Species: Homo sapiens
Database: CORUM
Description: Internalization of CD26 (membrane-bound DPP4) after cross-linking is mediated in part by M6P/IGFIIR and the interaction between mannose 6-phosphorylated CD26 and M6P/IGFIIR may play an important role in CD26-mediated T cell costimulatory signaling.
Synonyms: CD26-M6PR complex
Functions: T cell costimulation
Cell line: K-562 cell
Purification: coimmunoprecipitation
Reference: PMID 10900005

Subunits (2):
- DPP4 (dipeptidyl peptidase 4): Dipeptidyl peptidase 4
- IGF2R (insulin like growth factor 2 receptor): Cation-independent mannose-6-phosphate receptor
